# Dexamethasone
KEGG compound C15643

## Properties
  Formula: C22H29FO5
  Exact mass: 392.1999
  Mol weight: 392.46

## Comment
  Same as: D00292

## Cross-references
  CAS: 50-02-2
  PubChem: 17396633
  ChEBI: 41879
  PDB-CCD: DEX[PDBj]
  NIKKAJI: J1.356K
